Possible Homo sapiens genes, matched automatically to the figure's text: PARP1, IKBKG, ATP8A2, COL11A2, PARP2, PARP3, PARP4, PARP6, PARP8, PARP9, PARP10, PARP11, PARP12, PARP14, PARP15, PARP16, TNKS, TNKS2, TIPARP, MTOR, ATM, AKT1, AKT2, AKT3

Caption: Among the many PARPi resistance mechanisms, the PARP-1/Akt interaction in oxidative stress could explain the potential efficacy of PARPi + AKT-inhibitor combinations. (a) Regularly, the nuclear PARP-1 enzyme is activated by oxidative stress causing DNA strand breaks. The excessive PARP-1 activity depletes the substrate NAD+, thus exhausting ATP stocks and restraining ATM-NEMO complexes in nucleoplasm. Consequently, the oxidative stress is able to injure mitochondria, without the ATM-NEMO induced activation of Akt, leading to cell apoptosis. (b) In the presence of PARP inhibition, nuclear NAD+ and ATP stocks’ depletion is avoided, due to the blocked PARP-1 activity. This PARP inhibition lets activated ATM-NEMO complex to translocate to the cytosol, assembling the ATM-NEMO-Akt-mTOR cytoprotective signalosome in the outer membrane of mitochondria. The mitochondrial oxidative damage may be prevented due to the above-mentioned mechanism, allowing cell survival. Therefore, the inhibition of the Akt pathway may prevent this kind of PARPi resistance []. In the figure: pointed arrows represent activation pathways; arrows with flat ends represent inhibition pathways. Abbreviations: ROS = reactive oxygen species; P = phosphorylated; NAD+ = nicotinamide adenine dinucleotide; ATP = adenosine triphosphate.
Paper: PARP Inhibitors and Radiometabolic Approaches in Metastatic Castration-Resistant Prostate Cancer: What’s Now, What’s New, and What’s Coming?. Andrea Marchetti, et al. Cancers (Basel). 2022 Feb;14(4):907. PMC8869833, F2
Pathway figure: PARP Inhibitors and Radiometabolic Approaches in Metastatic Castration-Resistant Prostate Cancer: What’s Now, What’s New, and What’s Coming?
